Reaction: NADH + octadecatrienoate + O2 = (6Z,9Z,12Z,15Z)-octadecatetraenoate + NAD(+) + 2 H2O
Not balanced or not checked.

The same reaction in each source database:
- ModelSEED: NADH + O2 + H+ + Octadecatrienoic Acid = 2 H2O + NAD + Stearidonic acid

Names: (18:4) Desaturase; JM_Cre_198
EC numbers: 1.14.99.-
Source identifiers: ModelSEED rxn33910
MetaNetX MNXR180421
